Reaction: diphosphate + 4-O-dimethylallyl-L-tyrosine = dimethylallyl diphosphate + L-tyrosine
Mass and charge balanced.

The same reaction in each source database:
- KEGG: Dimethylallyl diphosphate + L-Tyrosine <=> Diphosphate + 4-O-Dimethylallyl-L-tyrosine
- MetaCyc: prenyl diphosphate + L-tyrosine => diphosphate + 4-O-prenyl-L-tyrosine
- Rhea: L-tyrosine + dimethylallyl diphosphate = 4-O-dimethylallyl-L-tyrosine + diphosphate
- ModelSEED: L-Tyrosine + DMAPP = PPi + H+ + 4-O-dimethylallyl-L-tyrosine

Names: dimethylallyl-diphosphate:L-tyrosine 4-O-dimethylallyltransferase; 4-O-dimethylallyl-L-tyrosine synthase
EC numbers: 2.5.1.122 (4-O-dimethylallyl-L-tyrosine synthase)
Source identifiers: KEGG R10968, MetaCyc RXN-15419, Rhea 41584, ModelSEED rxn42815
MetaNetX MNXR114275
